Organism: Homo sapiens
Source: UniProt tissue, tissue

Members (2):
1. AMZ2, RNFT1

Category: Sertoli cell-only syndrome (SCOS)